(R)-pantothenate biosynthesis in Staphylococcus aureus (strain MW2)

Class: Cofactor biosynthesis

Sub-pathway: (R)-pantoate from 3-methyl-2-oxobutanoate
Step 1 of 2: 3-methyl-2-oxobutanoate hydroxymethyltransferase, gene panB (MW2518), UniProt P65657, EC 2.1.2.11
  (6R)-5,10-methylene-5,6,7,8-tetrahydrofolate + 3-methyl-2-oxobutanoate + H2O = 2-dehydropantoate + (6S)-5,6,7,8-tetrahydrofolate [RHEA:11824]
  Cofactors: Mg(2+)
  Location: Cytoplasm
  Evidence for the pathway: by sequence model

Sub-pathway: beta-alanine from L-aspartate
Step 1 of 1: Aspartate 1-decarboxylase, gene panD (MW2516), UniProt Q8NUN3, EC 4.1.1.11
  L-aspartate + H(+) = beta-alanine + CO2 [RHEA:19497]
  Cofactors: pyruvate
  Location: Cytoplasm
  Function: Catalyzes the pyruvoyl-dependent decarboxylation of aspartate to produce beta-alanine.
  Evidence for the pathway: by sequence model

Sub-pathway: (R)-pantothenate from (R)-pantoate and beta-alanine
Step 1 of 1: Pantothenate synthetase, gene panC (MW2517), UniProt Q8NUN2, EC 6.3.2.1
  (R)-pantoate + beta-alanine + ATP = (R)-pantothenate + AMP + diphosphate + H(+) [RHEA:10912]
  Location: Cytoplasm
  Function: Catalyzes the condensation of pantoate with beta-alanine in an ATP-dependent reaction via a pantoyl-adenylate intermediate.
  Evidence for the pathway: by sequence model
